D-alanine degradation in Bordetella petrii (strain ATCC BAA-461 / DSM 12804 / CCUG 43448 / CIP 107267 / Se-1111R)

Class: Amino-acid degradation

Sub-pathway: NH(3) and pyruvate from D-alanine
Step 1 of 1: D-amino acid dehydrogenase, gene dadA (Bpet2578), UniProt A9IP97, EC 1.4.99.-
  a D-alpha-amino acid + A + H2O = a 2-oxocarboxylate + AH2 + NH4(+) [RHEA:18125]
  Cofactors: FAD
  Function: Oxidative deamination of D-amino acids.
